Enzyme: MAK (male germ cell associated kinase)
Organism: Homo sapiens
Source: iPTMnet

Substrates (phosphorylation sites) (1):
- MAK (male germ cell associated kinase): T157 (SIGNOR); Y159 (SIGNOR); T157 (UniProt); Y159 (UniProt); PMID 21986944
